MNXR178679: TRANS-RXNBWI-115525.ce.maizeexp.FE+3_FE+3

Reaction: PMF [side 1] + Fe(3+) [side 2] = PMF [side 2] + Fe(3+) [side 1]
Mass and charge balanced. Transport between compartments.
Compounds:
- PMF (MNXM01; mnx:PMF), H, charge 1, SMILES [H+]
- Fe(3+) (MNXM1370984; chebi:29034), Fe, charge 3, SMILES [Fe+3]

The same reaction in each source database:
- ModelSEED rxn29260 (TRANS-RXNBWI-115525.ce.maizeexp.FE+3_FE+3): H+ [inside] + Fe+3 [outside] = H+ [outside] + Fe+3 [inside]
